Pathway figure: Modulation of type I IFN production by PRRSV
Paper: Interplay between Interferon-Mediated Innate Immunity and Porcine Reproductive and Respiratory Syndrome Virus. Yan Sun, et al. Viruses. 2012 Apr;4(4):424-446. PMC3347317, F2
Candidate Homo sapiens genes, from OCR of the figure and alias matching: IFNR, TYK2, JAK1, TLR3, RNASEL, RNASE1, TRAF3, GP5, TBK1, IRF7, IRF3, ISG15

Caption: The modulation of type I IFN production by PRRSV. PRRSV has been shown to reduce the expression of TLR3 and IRF7 in pDCs. While Nsp1 has the ability to degrade CBP in the nucleus, Nsp1α subunit inhibits the IκB phosphorylation in the cytoplasm. Nsp2 inhibits IFN production by blocking the ubiquitinylation of phosphorylated IκB and phosphorylation of IRF3 through the OTU domain. Nsp11 suppresses IFN-β production through degradation of IPS-1 mRNA. For the second wave of IFN signaling, PRRSV Nsp1β blocks the phosphorylation of STATs and inhibits the nuclear translocation of ISGF3 complex. Nsp1 interacts with PIAS. Since PIAS is a multi-functional protein, Nsp1 interaction may also modulate pathways other than the JAK-STAT pathway. PKR is redistributed during PRRSV infection. Nsp2 has the potential to deconjugate ISGylation. The GP5 protein induces apoptosis. Since Nsp1 is cotranslationally processed to Nsp1α and Nsp1β in PRRSV-infected cells, the uncleaved form of Nsp1 is unlikely to exist in virus-infected cells. It is unknown which subunit of Nsp1 interacts with PIAS and degrades CBP.
